S-adenosylmethioninamine biosynthesis in Methanocaldococcus jannaschii (strain ATCC 43067 / DSM 2661 / JAL-1 / JCM 10045 / NBRC 100440) (Methanococcus jannaschii)

Class: Amine and polyamine biosynthesis

Sub-pathway: S-adenosylmethioninamine from S-adenosyl-L-methionine
Step 1 of 1: S-adenosylmethionine decarboxylase proenzyme, gene speH (MJ0315), UniProt Q57763, EC 4.1.1.50
  S-adenosyl-L-methionine + H(+) = S-adenosyl 3-(methylsulfanyl)propylamine + CO2 [RHEA:15981] PMID:11073910, PMID:14573607
  Cofactors: pyruvate
  Regulation: Competitively inhibited by methylglyoxal bis-guanylhydrazone. Inactivated by treatment with the imine reductant NaCNBH(3) only in the presence of substrate.
  Function: Catalyzes the decarboxylation of S-adenosylmethionine to S-adenosylmethioninamine (dcAdoMet), the propylamine donor required for the synthesis of the polyamines spermine and spermidine from the diamine putrescine.
